trichloroacetonitrile
Homo sapiens, Comparative Toxicogenomics Database, MeSH C029549

Trichloroacetonitrile results in increased expression of mRNA:
- GCLC, HMOX1, NFE2L2, NQO1, SRXN1 (PMID 35842135)

Interactions in context:
- NFE2L2 protein affects the susceptibility to trichloroacetonitrile (PMID 35842135)

Effects on cell and tissue processes:
- NFE2L2 protein affects the reaction [trichloroacetonitrile results in decreased cellular metabolic process], in HaCaT Cells (PMID 35842135)
- trichloroacetonitrile affects cellular metabolic process, in HaCaT Cells (PMID 35842135)
- trichloroacetonitrile affects glutathione metabolic process, in HaCaT Cells (PMID 35842135)
- [trichloroacetonitrile affects glutathione metabolic process] which affects the abundance of Glutathione, in HaCaT Cells (PMID 35842135)
- trichloroacetonitrile affects reactive oxygen species metabolic process, in HaCaT Cells, Intracellular Space (PMID 35842135)
- [trichloroacetonitrile affects reactive oxygen species metabolic process] which results in increased abundance of Reactive Oxygen Species, in HaCaT Cells, Intracellular Space (PMID 35842135)
